D-sorbitol degradation I

Organisms with evidence: Trichoderma reesei, Malus domestica, Bacillus subtilis subsp. subtilis str. 168, Aspergillus niger ATCC 1015, Arabidopsis thaliana, Clostridium beijerinckii, Escherichia coli str. K-12 substr. MG1655, Lactococcus lactis subsp. lactis, Limosilactobacillus fermentum, Klebsiella pneumoniae, Nicotiana tabacum, Bifidobacterium longum
Source: MetaCyc

Identifier: PWY-4101
Synonyms: sorbitol utilization
Pathway class: Alditol Degradation
Expected taxonomic range: Fungi; Bacteria; rosids

Steps:
1. D-sorbitol + NAD+ <=> keto-D-fructose + NADH + H+ (EC 1.1.1.14; RXN-7644)
   enzyme: D-sorbitol dehydrogenase, gene not recorded (protein sorbitol dehydrogenase subunit); inhibited by Mg2+, Ca2+, Zn2+
   enzyme: D-sorbitol dehydrogenase [Trichoderma reesei], encoded by xdh1 (Q876R2)
   enzyme: D-sorbitol dehydrogenase [Malus x domestica], encoded by NAD-SDH (Q9ZR22)
   enzyme: D-sorbitol dehydrogenase [Bacillus subtilis], encoded by gutB (BSU06150); cofactors: Zn2+
   enzyme: sorbitol dehydrogenase, gene not recorded
   enzyme: sorbitol dehydrogenase [Aspergillus niger], encoded by sdhA (A2QM95)
   enzyme: L-sorbitol dehydrogenase, gene not recorded (protein sorbitol dehydrogenase subunit)
   enzyme: D-sorbitol 2-dehydrogenase [Arabidopsis thaliana], encoded by SDH; located in cytosol
2. keto-D-fructose => β-D-fructofuranose (RXN-14515; spontaneous)
3. β-D-fructofuranose + ATP => H+ + β-D-fructofuranose 6-phosphate + ADP (EC 2.7.1.4; FRUCTOKINASE-RXN)
   enzyme: fructokinase [Clostridium beijerinckii], encoded by scrK (Q9ZHJ6)
   enzyme: fructokinase [Arabidopsis thaliana], encoded by HXK1 (At4g29130)
   enzyme: fructokinase [Escherichia coli], encoded by mak (b0394); cofactors: Mg2+; inhibited by D-mannosamine (competitive); located in cytosol
   enzyme: fructokinase, gene not recorded; inhibited by β-D-fructofuranose 6-phosphate (noncompetitive), D-fructose, ADP
   enzyme: fructokinase, gene not recorded (protein fructokinase-Ia); cofactors: K+; inhibited by D-fructose
   enzyme: fructokinase, gene not recorded
   enzyme: fructokinase [Lactococcus lactis], encoded by Q09124; cofactors: Mg2+
   enzyme: fructokinase, gene not recorded; inhibited by D-fructose, β-D-fructofuranose 6-phosphate (noncompetitive)
   enzyme: fructokinase [Lactobacillus fermentum], encoded by fruK (Q8KMQ5)
   enzyme: fructokinase, gene not recorded (protein fructose kinase); inhibited by β-D-fructofuranose 6-phosphate (noncompetitive), D-fructose
   enzyme: fructokinase [Klebsiella pneumoniae], encoded by scrK (P26420); located in cytosol
   enzyme: ATP:D-fructose 6-phosphotransferase [Nicotiana tabacum], encoded by Hxk2 (Q6Q8A5); located in chloroplast stroma
   enzyme: fructokinase [Bifidobacterium longum], encoded by frk

Genes (12): xdh1, NAD-SDH, gutB, sdhA, SDH, scrK, HXK1, mak, Q09124, fruK, Hxk2, frk
